Organism: Arabidopsis thaliana
Source: AraCyc PMN 17

Steps:
1. (+)-taxifolin + 2-oxoglutarate + dioxygen => quercetin + succinate + CO2 + H2O (EC 1.14.20.6)
   enzyme: flavonol synthase, encoded by FLS (AT5G08640); evidence: PMID 9112784, 12126705. Note: The gene encoding the flavonol synthase (FLS) involved in flavonoid biosynthesis was identified in Arabidopsis thaliana [PMID 9112784]. The enzyme was recombinant expressed in E. coli and characterized. The purified enzyme catalyzed the formation of quercetin and kaempferol from its corresponding dihydroflavonol precursors [PMID 12126705].
2. quercetin + UDP-α-D-glucose => UDP + quercetin-3-O-β-D-glucoside + H+ (EC 2.4.1.91)
   enzyme: quercetin 3-O-glucosyltransferase, encoded by UGT73C6 (AT2G36790); evidence: PMID 12900416. Note: Using a functional genomics approach to identify candidate genes in mutant lines of Arabidopsis lacking the commonly found flavonol-3-O-rhamnoside-7-O-rhamnosides, the cDNA encoding UDP-glucose:flavonol-3-O-glycoside-7-O-glucosyltransferase (UGT73C6) was isolated from Arabidopsis thaliana. Its molecular function of attaching a glucosyl residue to the 7-O-position of the flavonols kaempferol, quercetin and their 3-O-glycoside derivatives was confirmed by expressing and characterizing the recombinant protein in E. coli. UGT73C6 expressed a 10 time higher specific activity towards kaempferol/quercetin 3-O-rhamnoside in comparison to the corresponding aglycones. The glycosylation pattern obtained from UGT78D1 mutants and the preference of the 7-O-glucosyltransferase (UGT73C6) for glycosides indicates that the 7-O-glucosylation is the second step in forming the predominant flavonol diglycosides (flavonol 3-O-rhamnoside-7-O-rhamnoside, flavonol 3-O-rhamnoside-7-O-glucoside) present in Arabidopsis[PMID 12900416].
   enzyme: flavonol 3-O-glucosyltransferase, encoded by AT5G38040, AT2G18570, AT4G36770, AT2G18560, AT3G21760, AT3G46700, AT1G05675, AT1G01390, AT5G17040, AT3G21790, AT2G29710
   enzyme: quercetin 3-O-glucosyltransferase, encoded by UGT71C2 (AT2G29740), UGT71B5 (AT4G15280), UGT76E12 (AT3G46660), UGT76E11 (AT3G46670), UGT71B8 (AT3G21800), UGT71C3 (AT1G07260), UGT78D3 (AT5G17030), UGT89B1 (AT1G73880), UGT88A1 (AT3G16520), UGT72B3 (AT1G01420), UGT71C4 (AT1G07250), UGT73B5 (AT2G15480), UGT73B4 (AT2G15490), UGT76E2 (AT5G59590), UGT76E1 (AT5G59580), UGT71C5 (AT1G07240), UGT73B3 (AT4G34131), UGT71D1 (AT2G29730)
   enzyme: UDP-glycosyltransferase 72E2, encoded by AT5G66690
   enzyme: UDP-glycosyltransferase 76C2, encoded by UGT76C2 (AT5G05860); evidence: PMID 15342621
   enzyme: UDP-glycosyltransferase 74E2, encoded by AT1G05680; evidence: PMID 20798329, 18702669. Note: The UGT74E2 enzyme is a member of the group L class of glycosyltransferases found in Arabidopsis. Two other members of this family have been shown to conjugate glucose to phytohormones. UGT74E2 was tested against a number of different hormones, including indole-3-acetate and 2-cis-abscisate, but it showed a strong preference for the auxin indole-3-butyrate (IBA) based on in vitro assays. Furthermore, levels of IBA and indole-3-butyryl-glucose were up-regulated in plants over-expressing this enzyme demonstrating an endogenous role for UGT74E2 in IBA metabolism [PMID 20798329]. The transcript and protein levels for this enzyme are significantly elevated in response to hydrogen peroxide, suggesting that this enzyme may play a role in mediating crosstalk between ROS (reactive oxygen species) and auxin signaling pathways in plants [PMID 20798329]. Plants over-expressing UGT74E2 have increased tolerance to several stresses including elevated levels of NaCl and drought. These plants also have hypersensitivity to 2-cis-abscisate in assays of seed germination and early seedling development [PMID 20798329]. UGT74E2 has also been shown to be active against several metabolites produced from the breakdown of the synthetic pollutant and explosive 4-amino-2,6-dinitrotoluene (TNT). Although this does not represent an endogenous activity of the enzyme, it does suggest that UGT74E2 and other glycosyltransferases could play a role in the phytoremediation of dangerous substances [PMID 18702669].
   enzyme: UDP-glycosyltransferase 72E1, encoded by AT3G50740
   enzyme: quercetin 3-O-glucosyltransferase, encoded by UGT71B1 (AT3G21750); evidence: PMID 11641410. Note: UGT71B1 is a glucosyltransferase that can attach glucose to a number of hydroxylated phenolic compounds [PMID 11641410] as well as quercetins [PMID 15352060] in vitro. To date, the subcellular location of this protein has not been identified and its biological role has not been established in vivo. Nevertheless, its in vitro ability to target gentisate, a derivative of salicylate, as well quercetin indicates that it could potentially play a role in plant defense [PMID 11641410, 15352060].
   enzyme: Flavonol 3-O-glucosyltransferase UGT71C1, encoded by UGT71C1 (AT2G29750)
   enzyme: flavonol 3-O-glucosyltransferase, encoded by UGT73B2 (AT4G34135); evidence: PMID 14697269. Note: The cDNA encoding a flavonol 3-O-glucosyltransferase (AtGT-1) was isolated from Arabidopsis thaliana. Its molecular function of attaching glucose to the 3-O-position of the C-ring was confirmed as recombinant protein expressed in E. coli. However, although the enzyme preferred to glucosylate the 3-O-position of flavonols such as kaempferol, quercetin and isorhamnetin, flavonoids missing the 3-hydroxyl group such as the flavanones eriodictyol and naringenin or the flavones luteolin and apigenin were glucosylated with high efficiency at the 7-O-position of the A-ring. In contrary to the reported substrate specificity of this enzyme another author reported the characterization of an enzyme encoded by the same locus (At4g34135) that has been specific for the 7-O-position (A-ring) of flavonols, flavanones and flavones but also had a lower affinity to glucosylate the 3-O-position (C-ring) of kaempferol and quercetin, eventually also forming the flavonol 3,5-diglucosides [PMID 14697269]. The reversed position preference of the two reported enzymes originating from the same locus remains to be validated but may reflect the low substrate specificity of that glucosyltransferase (UGT73B2). Additional information: The Arabidopsis locus At4g34135 consists of two splice variants (At4g34135.1 and At4g34135.2)
   enzyme: quercetin 3-O-glucosyltransferase, encoded by UGT73B1 (AT4G34138). Note: The Arabidopsis thaliana UGT73B1 gene was shown to encode a protein with glucosyltransferase activity. The enzyme was expressed in E. coli as a GST-fusion protein. The purified protein was assayed for its substrate specificity: the enzyme was shown to catalyze the glucosylation of the naturally-occuring 2-cis-abscisate, as well as its 'unnatural' counterpart (-)-ABA.
   enzyme: quercetin 3-O-glucosyltransferase, encoded by UGT78D2 (AT5G17050); evidence: PMID 15807784, 17277900. Note: The At5g17050 gene has been found to encode a flavonoid 3-O-glucosyltransferase in Arabidopsis thaliana introducing a glucose group to the 3-position of the flavonoid C-ring. The gene was induced in response to plants overexpressing the PAP1 gene encoding an MYB transcription factor. Homozygote mutants bearing T-DNA insertions of the gene did not produce the protein and were found to contain significantly less anthocyanins than the wild type. The molecular function was confirmed by expressing recombinant proteins in E. coli. The enzyme accepted both anthocyanidins (cyanidin, pelargonidin and delphinidin) and flavonols (kaempferol, quercetin and myricetin) and converted them to the corresponding 3-O-glucosides. The enzyme also accepted flavonoids which have not been found in Arabidopsis (delphinidin, myricetin) [PMID 15807784]. The molecular function of At5g17050 as flavonoid/anthocyanin 3-O-glucosyltransferase was confirmed using the anthocyaninless1 (anl1) mutant of Arabidopsis which showed a dramatic loss of glucosylated anthocyanin. The gene At5g17050 was expressed in all tissues investigated such as rosette leaves, stems, flower buds and roots [PMID 17277900].
   enzyme: quercetin 3-O-glucosyltransferase, encoded by UGT78D1 (AT1G30530); evidence: PMID 12900416. Note: Using a functional genomics approach to identify candidate genes in mutant lines of Arabidopsis lacking the commonly found flavonol-3-O-rhamnoside-7-O-rhamnosides, the cDNA encoding UDP-rhamnose:flavonol-3-O-rhamnosyltransferase (UGT78D1) was isolated from Arabidopsis thaliana. Its molecular function of attaching a rhamnosyl residue to the 3-O-position of the flavonols kaempferol and quercetin was confirmed by expressing and characterizing the recombinant protein in E. coli. The glycosylation pattern obtained from UGT78D1 mutants and the preference of the 7-O-glucosyltransferase (UGT73C6) for glycosides rather than flavonol aglycons indicates that the 3-O-rhamnosylation is the first step in forming the predominant flavonol diglycosides (flavonol 3-O-rhamnoside-7-O-rhamnoside, flavonol 3-O-rhamnoside-7-O-glucoside) present in Arabidopsis[PMID 12900416].
3. quercetin-3-O-β-D-glucoside + UDP-β-L-rhamnose => rutin + UDP + H+ (EC 2.4.1.159)
   no enzyme is linked to this step in the database

Genes (41): FLS1, UGT73C6, AT5G38040, UGT71C2, AT2G18570, AT4G36770, AT2G18560, UGT71B5, UGT76E12, UGT72E2, UGT76C2, UGT76E11, UGT71B8, UGT74E2, UGT71C3, UGT78D3, UGT89B1, UGT72E1, UGT88A1, UGT72B3, HYR1, UGT71C4, UGT73B5, UGT73B4, UGT71B1, AT3G46700, UGT76E2, AT1G05675, AT1G01390, UGT71C1, UGT73B2, UGT76E1, UGT73B1, UGT78D2, AT5G17040, UGT71C5, UGT73B3, AT3G21790, AT2G29710, UGT71D1, UGT78D1

The pathway described above is: rutin biosynthesis

Identifier: PWY-5390
Pathway class: Flavonol Biosynthesis
Linked pathways: (+)-taxifolin -> flavonol biosynthesis
References: PMID 3081917, 8693035, 9741300, 12098601, 22445961, 22441036, 22677447, 20399630, 12147730, 5423471, 21872967, 21062042, 22113884, 22563787, 13864833, 1898019, 14084592

Summary:
General Background Rutin is a flavonol glucoside that is widespread in the plant kingdom, and has been especially found in the Polygonaceae and Fabaceae families. Rutin has several interesting pharmacological properties (e.g. antioxidative activity) that have been exploited in human medicine and nutrition. Quercetin-3-rhamnoside and its rutinoside, i.e. rutin has been demonstrated to possess antimalarial activity [PMID 3081917]. Rutin was identified as one of the most active agents of an aqueous crude extract of Baccharis trimera that was shown to express strong anti-inflammatory and analgesic properties [PMID 8693035]. The inhibitory effect against non-enzymatic lipid peroxidation, deoxyribose degradation [PMID 9741300] and on lipopolysaccharide-induced NO production [PMID 12098601] emphasizes the biological relevance of rutin in the treatment of related human conditions. Moreover, rutin has been shown to be a promising agent against Alzheimer's disease [PMID 22445961] [PMID 22441036], provides resistance to biotrophic and necrotrophic pathogens [PMID 22677447] and showed protective effect against pro-carcinogenic agents [PMID 20399630]. Rutin production in plants has been found to be increased under the influence of UV-B radiation. Ambient radiation was the most effective mean to elevate rutin content, especially in leaves, indicating a possible involvement into UV protection [PMID 12147730]. The high accumulation of rutin in the upper epidermis of leaves in Fagopyrum species also supports its possible role as UV screen. Rutin content in plants also seems to be influenced by the photoperiod as it was promoted under far red (FR) conditions with no obvious changes in the overall production of phenolics [PMID 5423471]. About This Pathway This pathway mostly describes the metabolic situation found in buckwheat species and represents a branch of the phenylpropanoid biosynthesis (see also flavonoid biosynthesis, flavonol biosynthesis and quercetin glycoside biosynthesis (Arabidopsis)). This has been demonstrated through monitoring the differential expression of involved genes during developmental stages of buckwheat which are characterized by the accumulation of rutin as one of the most abundant flavonol glycoside in this plant [PMID 21872967] [PMID 21062042]. The increased production of rutin after overexpressing the flavonol-specific transcription factor AtMYB12 in Fagopyrum esculentum and observing the expression of genes presumably involved in rutin biosynthesis shows that key enzymes of the phenylpropanoid and flavonoid biosynthetic pathways up to phenylpropanoid biosynthesis, initial reactions are channeled towards rutin formation [PMID 22113884]. An important metabolic step in this pathway is carried out by the flavonol synthase catalyzing the 2-oxoglutarate dependent oxygenation of (+)-taxifolin to form quercetin. The corresponding gene has been cloned, heterologously expressed and characterized with regard to protein structure and catalytic properties [PMID 22563787]. The following conversion in the pathway forming the immediate precursor for rutin, quercetin-3-O-β-D-glucoside (isoquercetin) is realized by the flavonol 3-O-glucosyltransferase (compare also quercetin glycoside biosynthesis (Arabidopsis)). The enzyme catalyzing the final step in the pathway, i.e. flavonol-3-O-glucoside L-rhamnosyltransferase has been partially purified from mung bean [PMID 13864833] and Dimorphandra mollis (fava d'anta). The enzyme catalyzes the transfer of a rhamnosyl group from UDP-β-L-rhamnose to quercetin 3-O-glucoside forming rutin. Although dTDP-rhamnose had been considered as the primary donor [PMID 13864833] it has been demonstrated that UDP-L-rhamnose is the native donor for the transfer of L-rhamnose [PMID 1898019] [PMID 14084592]. It had long been a pending question how exactly UDP-L-rhamnose was biosynthesized in plants. It is clear now that UDP-L-rhamnose can be catalyzed from UDP-D-glucose (see UDP-β-L-rhamnose biosynthesis) [PMID 1898019] [PMID 14084592] which is an ubiquitous activated nucleotide sugar readily available for metabolic processes in plants.
